sucrose(out) + H(+)(in) = sucrose(in) + H(+)(out)
Rhea reaction RHEA:73211

Left side:
- sucrose (outside): CHEBI:17992; formula C12H22O11, charge 0; SMILES OC[C@H]1O[C@@](CO)(O[C@H]2O[C@H](CO)[C@@H](O)[C@H](O)[C@H]2O)[C@@H](O)[C@@H]1O
- H(+) [hydron] (inside): CHEBI:15378; formula H, charge 1; SMILES [H+]
Right side:
- sucrose (inside): CHEBI:17992; formula C12H22O11, charge 0; SMILES OC[C@H]1O[C@@](CO)(O[C@H]2O[C@H](CO)[C@@H](O)[C@H](O)[C@H]2O)[C@@H](O)[C@@H]1O
- H(+) [hydron] (outside): CHEBI:15378; formula H, charge 1; SMILES [H+]
Reaction SMILES (left to right): OC[C@H]1O[C@@](CO)(O[C@H]2O[C@H](CO)[C@@H](O)[C@H](O)[C@H]2O)[C@@H](O)[C@@H]1O.[H+]>>OC[C@H]1O[C@@](CO)(O[C@H]2O[C@H](CO)[C@@H](O)[C@H](O)[C@H]2O)[C@@H](O)[C@@H]1O.[H+]
Status: approved, transport across a membrane, chemically balanced.

Enzymes curated in Swiss-Prot (3 proteins, 1 organisms):
- Arabidopsis thaliana (Mouse-ear cress): MSSP2, Monosaccharide-sensing protein 2 (Q8LPQ8; physiological direction left-to-right; experimental; PMID:21668536); MSSP1, Monosaccharide-sensing protein 1 (Q96290; physiological direction left-to-right; experimental; PMID:20709831, PMID:21668536); MSSP3, Monosaccharide-sensing protein 3 (Q9SD00; physiological direction left-to-right; by similarity)

Literature: PMID:21668536
